Organism: Homo sapiens

Regulation collected from pathway and interaction resources:
1. PAK1 (Serine/threonine-protein kinase PAK 1) acts on [this gene product] [BioGRID, HINT, HPRD, IntAct, PhosphoPoint; PMID 10967094, 33961781, 32814053]
2. ACVR1 (Activin receptor type-1) acts on [this gene product] [HPRD, PhosphoPoint; PMID 15761153]
3. BMPR1B (Bone morphogenetic protein receptor type-1B) acts on [this gene product] [HPRD, PhosphoPoint; PMID 15761153]
4. TGFBR1 (TGF-beta receptor type-1) acts on [this gene product] [HPRD, PhosphoPoint; PMID 15761153]
5. ERG (Transcriptional regulator ERG) induces transcription of [this gene product] [ExTRI, NTNU.Curated; PMID 21628409]
6. Binding partners, no direction known: PAK2 [HINT, HuRI, IntAct; PMID 33961781, 25416956, 32296183]; PARD6B [HINT, HuRI, IntAct; PMID 33961781, 25416956, 32296183]; WAS [HINT, HPRD; PMID 10967094, 14521508]; WASL [HuRI, IntAct; PMID 25416956, 32296183]

Intercellular roles and location: intracellular, plasma membrane

Target: RHOJ
Identifier: Q9H4E5
Protein name: Rho-related GTP-binding protein RhoJ